PSG8-AS1 (Homo sapiens): relations recorded in Comparative Toxicogenomics Database

PSG8-AS1 is affected by sodium arsenite [PMID 29301061].